Cyp2c66 (MGI:MGI:1917138)
Organism: Mus musculus
Type: Gene Ontology causal activity model

Annotated activities:
- Cyp2c66 acts causally upstream of or within hematopoietic progenitor cell differentiation [PMID 24029230]